NAD Metabolism in Homo sapiens
Subsystem of iAT_PLT_636, a genome-scale metabolic model of Homo sapiens. It holds 5 reactions and 5 genes.

- ATP + N Ribosylnicotinamide => ADP + H+ + NMN in the cytosol. Ribosylnicotinamide kinase (EC 2.7.1.22), encoded by NMRK1. Rhea 14018, 14017; KEGG R02324; MetaNetX MNXR104069.
- ATP + H+ + NMN <=> NAD+ + Diphosphate in the cytosol. Nicotinamide-nucleotide adenylyltransferase (EC 2.7.7.18, 2.7.7.1), encoded by NMNAT2 or NMNAT3. Rhea 21361, 21362; KEGG R00137; MetaNetX MNXR95841.
- Phosphate + N Ribosylnicotinamide <=> H+ + Nicotinamide + Alpha-D-Ribose 1-phosphate in the cytosol. Purine nucleoside phosphorylase (EC 2.4.2.1), encoded by PNP. KEGG R02294; MetaNetX MNXR103048.
- H2O + NAD+ => ADPribose + H+ + Nicotinamide in the extracellular space. NAD nucleosidase,extracellular (EC 3.5.1.-, 3.2.2.5, 3.2.2.6), encoded by CD38. Rhea 16304, 16302; KEGG R00102; MetaNetX MNXR101888.
- H2O + NAD+ => ADPribose + H+ + Nicotinamide in the cytosol. NAD nucleosidase (EC 3.5.1.-, 3.2.2.5, 3.2.2.6), no gene assigned. Rhea 16304, 16302; KEGG R00102; MetaNetX MNXR101888.